Relations of Homo sapiens AKT2 in PhosphoSitePlus, through Pathway Commons

AKT2 changes the state of CHUK [PMID 10485710, 12048203, 18515365, 18794113, 19609947, 23312004 and 3 more]; CTNNB1 [PMID 16476742, 17287208, 18220336, 18573912, 18578522, 19276368 and 65 more].
AKT2 controls phosphorylation of ADAR [PMID 31095429]; ADARB1 [PMID 21712546, 31095429]; ANKRD2 [PMID 19764811, 20736484, 21737686, 22617229, 22673903, 28615162]; ATP7A [PMID 19576997, 20393185, 21712546, 23186163, 23312004, 23749302 and 5 more]; BMI1 [PMID 23092893, 23312004]; C2CD5 [PMID 21907143]; CBY1 [PMID 18573912, 20363803, 21983960, 22424773, 22496350, 22617229 and 10 more]; CHUK [PMID 10485710, 12048203, 18515365, 18794113, 19609947, 23312004 and 3 more]; CTNNB1 [PMID 16476742, 17287208, 18220336, 18578522, 19276368, 19413330 and 64 more]; CYCS [PMID 32781572]; EDC3 [PMID 17494752, 18220336, 19276368, 19690332, 20051463, 20068231 and 19 more]; EGFR [PMID 21487020]; EPRS1 [PMID 19413330, 19647514, 21220307, 23071094, 27595231, 28178239 and 2 more]; ESR1 [PMID 7838153, 9337862, 9528769, 10949034, 11108261, 11139588 and 40 more]; EZR [PMID 10893267, 10970850, 11146558, 14504278, 14993232, 15197272 and 49 more]; FLNC [PMID 15461588, 16674116, 17494752, 18212344, 18578522, 18707149 and 38 more]; FSCN1 [PMID 23312004, 23911959, 24719451, 25159151, 25850435, 27251275 and 1 more]; GAPDH [PMID 18183946, 21712546, 21979951, 27251275]; GATA6 [PMID 25969542]; H3C1 [PMID 6281254, 10856237, 10911985, 10949293, 11314006, 11441012 and 188 more]; H3C10 [PMID 6281254, 10856237, 10911985, 10949293, 11314006, 11441012 and 188 more]; H3C11 [PMID 6281254, 10856237, 10911985, 10949293, 11314006, 11441012 and 188 more]; H3C12 [PMID 6281254, 10856237, 10911985, 10949293, 11314006, 11441012 and 188 more]; H3C2 [PMID 6281254, 10856237, 10911985, 10949293, 11314006, 11441012 and 188 more]; H3C3 [PMID 6281254, 10856237, 10911985, 10949293, 11314006, 11441012 and 188 more].
AKT2 controls phosphorylation of H3C4 [PMID 6281254, 10856237, 10911985, 10949293, 11314006, 11441012 and 188 more]; H3C6 [PMID 6281254, 10856237, 10911985, 10949293, 11314006, 11441012 and 188 more]; H3C7 [PMID 6281254, 10856237, 10911985, 10949293, 11314006, 11441012 and 188 more]; H3C8 [PMID 6281254, 10856237, 10911985, 10949293, 11314006, 11441012 and 188 more]; HSF1 [PMID 11447121, 15760475, 18220336, 19276368, 19690332, 20068231 and 56 more]; HTRA2 [PMID 17311912]; IRF3 [PMID 20166139, 20511230, 20815410, 21983960, 23186163, 23685991 and 5 more]; KHSRP [PMID 17177604, 19198587, 19690332, 23186163, 23749302, 23911959 and 3 more]; LMNA [PMID 7925482, 15302935, 16083285, 16565220, 16674116, 16964243 and 81 more]; MAP3K5 [PMID 11154276, 12697749, 14500571, 15242986, 15558056, 15782121 and 10 more]; MAT1A [PMID 34349244]; NF2 [PMID 18071304, 21712546, 21750658, 23186163, 23312004, 23749302 and 5 more]; PDK1 [PMID 19835603, 21406692, 27505672]; PHB2 [PMID 20833797, 21689744, 23312004, 24522204, 24719451]; PIP5K1C [PMID 26149501, 27780861]; PKP1 [PMID 20686112, 22617229, 23444369, 24719451, 27251275]; PPIF [PMID 25650317]; RACGAP1 [PMID 20736484, 22251793, 22267324, 22617229, 23186163, 24019536]; RPS6KA3 [PMID 36566564]; SH3RF1 [PMID 17535800, 19651622, 20068231, 20363803, 20393185, 21712546 and 8 more]; UPF1 [PMID 24719451, 35675814]; WIPF1 [PMID 21712546, 21857030, 22547687, 23312004, 23628362, 23749302 and 5 more]; XIAP [PMID 14645242, 17537996, 23749209, 26314849, 28977846, 30867140 and 3 more].
AKT2 has its phosphorylation controlled by CSNK2A1 [PMID 24769357]; PDPK1 [PMID 8524413, 8978681, 9065430, 9094314, 9109420, 9228007 and 27 more].
AKT2 has its state changed by PDPK1 [PMID 7637810, 8524413, 8978681, 9065430, 9094314, 9109420 and 33 more].